transcription factor YY
KEGG ortholog K09201
Symbol: YY

## Pathways
  ATP-dependent chromatin remodeling (map03082)
  Polycomb repressive complex (map03083)

## Diseases
  Gabriele-de Vries syndrome (H02490)

## Functional classification
  KEGG Orthology (KO) > Brite Hierarchies > Protein families: genetic information processing > Transcription factors
  KEGG Orthology (KO) > Brite Hierarchies > Protein families: genetic information processing > Chromosome and associated proteins
  KEGG Orthology (KO) > Brite Hierarchies > Protein families: genetic information processing > Mitochondrial biogenesis
  Transcription factors > Eukaryotic type > Zinc finger > Cys2His2 others
  Chromosome and associated proteins > Eukaryotic type > Histone modification proteins > Polycomb repressive complex (PRC) and associated proteins > PR-DUB complex
  Mitochondrial biogenesis > Mitochondrial quality control factors > Regulator of mitochondrial biogenesis > Ubiquitas transcription factors

## Genes in model organisms
  Homo sapiens (human): YY2, YY1
  Mus musculus (house mouse): Yy2, Yy1
  Drosophila melanogaster (fruit fly): pho, phol
  Rattus norvegicus (rat): Yy2, Yy1
  Danio rerio (zebrafish): yy1a, yy1b

## References
  Klar M and Bode J. Enhanceosome formation over the beta interferon promoter underlies a remote-control mechanism mediated by YY1 and YY2. Mol Cell Biol 25:10159-70 (2005) doi:10.1128/MCB.25.22.10159-10170.2005
